Reaction: beta-neuraminic acid (MNXM1108449) [side 1] = beta-neuraminic acid (MNXM1108449) [side 2]
Mass and charge balanced. Transport between compartments.
Compounds:
- beta-neuraminic acid (MNXM1108449; chebi:49022), C9H17NO8, charge 0, SMILES N[C@H]1[C@H]([C@H](O)[C@H](O)CO)O[C@](O)(C(=O)O)C[C@@H]1O

The same reaction in each source database:
- ModelSEED: Neuraminic acid [outside] = Neuraminic acid [inside]

Names: TRANS-RXNAVI-26433.ce.brachyexp.CPD-10760_CPD-10760

Source identifiers: ModelSEED rxn29398
MetaNetX MNXR178734
